Pathway figure: Comprehensive Analysis of the Expression and Prognosis for ITGBs: Identification of ITGB5 as a Biomarker of Poor Prognosis and Correlated with Immune Infiltrates in Gastric Cancer
Paper: Comprehensive Analysis of the Expression and Prognosis for ITGBs: Identification of ITGB5 as a Biomarker of Poor Prognosis and Correlated with Immune Infiltrates in Gastric Cancer. Dongliang Liu, et al. Front Cell Dev Biol. 2021;9:816230. PMC8863963, F14
Automatic matches of the figure's words to Homo sapiens gene names (unchecked): STX7, VAMP3, RILP, TUBB, PIKFYVE, MPO, CALR, TLR2, TLR4, TLR6, LOX, MARCO, CD36, CD14

Caption: Phagosome pathway regulated by ITGB5.
